Organism: Homo sapiens
Source: HumanCellMap, localization

Members (408):
- AASS, ABCB10, ABCB7, ABHD10, ACAD9, ACADM, ACADSB, ACADVL, ACAT1, ACO2, ACOT1, ACOT2, ACOT9, ACSF3, ACSS1, ADCK2, AFG3L2, AIFM1, AK2, AK3, AK4, ALAS1, ALDH18A1, ALDH1B1, ALDH1L2, ALDH2, ALDH7A1, ALDH9A1, ANGEL2, APOO, APOOL, ARL2, ATAD3A, ATAD3B, ATP5F1A, ATP5F1B, ATP5F1C, ATP5IF1, ATP5ME, ATP5PB, ATP5PF, ATPAF1, BCKDHA, BCKDK, BCS1L, C1QBP, C8orf82, CABYR, CARS2, CDK5RAP1
- CHCHD3, CHCHD4, CHCHD6, CKMT1A, CLPB, CLPP, CLPX, CLUH, CMC4, COA7, COQ3, COQ5, COQ6, COQ8A, COX11, COX15, COX16, COX19, COX4I1, COX5A, COX5B, COX6B1, COX6C, COX7A2L, CPOX, CRAT, CYC1, CYCS, DAP3, DARS2, DBT, DCXR, DDX28, DHRS4, DHTKD1, DHX30, DIABLO, DLAT, DLD, DLST, DNAJA3, DNAJC11, DNAJC30, EARS2, ECH1, ECHS1, ECI2, ECSIT, ELAC2, ENDOG
- ERAL1, ETFA, ETFB, ETFRF1, EXOG, FAM136A, FAM162A, FASTKD1, FASTKD2, FASTKD3, FASTKD5, FDX1, FDXR, FECH, FLAD1, FOXRED1, GARS1, GATB, GCDH, GFER, GFM1, GFM2, GHITM, GLRX5, GLS, GLUD1, GPD2, GRPEL1, GRSF1, GSTK1, GTPBP10, GTPBP3, GTPBP6, GUF1, HADH, HADHA, HARS2, HAX1, HCCS, HDHD5, HIBCH, HIGD2A, HINT2, HSD17B10, HSDL2, HSPA9, HSPD1, HSPE1, IARS2, IBA57
- IDH2, IDH3B, IMMP1L, IMMT, ISCU, KARS1, KGD4, KIAA1191, KRT79, LACTB, LARS2, LETM1, LIAS, LONP1, LRPPRC, LYPLAL1, LYRM2, LYRM4, LYRM7, MAIP1, MDH2, ME2, MED10, METTL15, METTL8, MGME1, MICU1, MICU2, MICU3, MIX23, MMAB, MPC2, MRM3, MRPL10, MRPL12, MRPL16, MRPL19, MRPL20, MRPL21, MRPL22, MRPL24, MRPL37, MRPL40, MRPL41, MRPL42, MRPL43, MRPL44, MRPL45, MRPL46, MRPL48
- MRPL50, MRPL55, MRPL58, MRPS11, MRPS14, MRPS15, MRPS16, MRPS17, MRPS18B, MRPS2, MRPS22, MRPS23, MRPS24, MRPS25, MRPS26, MRPS27, MRPS28, MRPS31, MRPS34, MRPS35, MRPS5, MRPS6, MRPS7, MRPS9, MRRF, MTERF3, MTHFD1L, MTHFD2, MTIF2, MTNAP1, MTO1, MTPAP, MTRES1, MTRF1L, MTX2, MYCBP2, NAA35, NAA50, NARS2, NDUFA10, NDUFA12, NDUFA13, NDUFA2, NDUFA4, NDUFA5, NDUFA6, NDUFA8, NDUFA9, NDUFAF1, NDUFAF2
- NDUFAF3, NDUFAF4, NDUFAF5, NDUFAF7, NDUFB10, NDUFB11, NDUFB5, NDUFB8, NDUFB9, NDUFS1, NDUFS2, NDUFS3, NDUFS4, NDUFS6, NDUFS7, NDUFS8, NDUFV1, NDUFV2, NDUFV3, NFS1, NFU1, NGRN, NIPSNAP1, NME4, NNT, NOA1, NT5DC2, NUBPL, NUDT19, NUDT8, OAT, OCIAD2, OGDH, OMA1, OPA1, OPA3, OXA1L, OXCT1, OXSM, PARL, PCK2, PDE12, PDHA1, PDHB, PDHX, PDK1, PDK2, PDK3, PDP1, PDPR
- PDSS1, PGAM5, PHB2, PITRM1, PLGRKT, PMPCA, PNKD, PNPLA8, PNPT1, POLDIP2, POLG, POLRMT, PPA2, PPIF, PRDX3, PREPL, PRORP, PTAR1, PTCD3, PTGES2, PTPMT1, PUS1, PYCR1, PYCR2, QRSL1, QTRT2, RARS2, RBFA, RPUSD4, RTN4IP1, SAMM50, SARS2, SCO1, SCO2, SDHA, SDHAF3, SDHB, SERAC1, SFXN2, SFXN4, SHC1, SHMT2, SIRT3, SLC25A12, SLC25A13, SLC25A24, SLC25A25, SLC25A5, SLC25A6, SLC30A9
- SMIM12, SMIM20, SPATA20, SPRYD4, SSBP1, STARD7, STOML2, SUCLA2, SUCLG2, SUOX, SUPV3L1, TACO1, TARS2, TBRG4, TCAIM, TEFM, TFAM, TFB2M, THEM4, THG1L, THNSL1, TIMM13, TIMM17B, TIMM23, TIMM29, TIMM44, TIMM50, TIMM8A, TIMM8B, TIMMDC1, TMEM126A, TMEM126B, TMEM242, TMEM65, TMLHE, TOP3A, TRAP1, TRIAP1, TRIT1, TRMT1, TRMT10C, TRMT11, TRMT2B, TRMT5, TRMT61B, TSFM, TTC19, TWNK, UQCC1, UQCC3
- UQCC6, UQCRB, UQCRFS1, VARS2, VWA8, WARS2, YARS2, YME1L1

Category: mitochondrial matrix